MNXR99522: Fe3+ exchange

Reaction: Fe(3+) (MNXM1370984) [side 1] = Fe(3+) (MNXM1370984) [side 2]
Mass and charge balanced. Transport between compartments.
Compounds:
- Fe(3+) (MNXM1370984; chebi:29034), Fe, charge 3, SMILES [Fe+3]

The same reaction in each source database:
- BiGG EX_fe3_e (Fe3+ exchange): Iron (Fe3+) [model boundary] = Iron (Fe3+) [extracellular]
- BiGG FE3t (Ferric iron uptake, plasma membrane): Iron (Fe3+) [cytosol] = Iron (Fe3+) [extracellular]
- BiGG FE3tex (Iron (III) transport via diffusion (extracellular to periplasm)): Iron (Fe3+) [periplasm] = Iron (Fe3+) [extracellular]
- BiGG SK_fe3_c (Sink fe3): Iron (Fe3+) [model boundary] = Iron (Fe3+) [cytosol]
- Rhea 34971: Fe(3+)(in) = Fe(3+)(out)
- ModelSEED rxn05292 (TRANS-RXNBWI-115528.ce; EX_fe3_e; FE3t4; TRANS-RXNBWI-115528.cd; iron (III) transport; iron (III) transport via diffusion): Fe+3 [outside] = Fe+3 [inside]
- ModelSEED rxn08492 (iron (III) transport via diffusion (extracellular to periplasm); EX_fe3_e; FE3t4; FE3tex; TRANS-RXNBWI-115528.cd; TRANS-RXNBWI-115528.ce; iron (III) transport; iron (III) transport via diffusion): Fe+3 [inside] = Fe+3 [outside]
- ModelSEED rxn32007 (EX_fe3_e; FE3t4; TRANS-RXNBWI-115528.cd; TRANS-RXNBWI-115528.ce; TR_met817_c_m; iron (III) transport; iron (III) transport via diffusion): Fe+3 [inside] = Fe+3 [outside]
- ModelSEED rxn32009 (EX_fe3_e; FE3t4; TRANS-RXNBWI-115528.cd; TRANS-RXNBWI-115528.ce; TR_met817_c_v; iron (III) transport; iron (III) transport via diffusion): Fe+3 [inside] = Fe+3 [outside]
- ModelSEED rxn38754 (TRANS-RXNBWI-115528.cd; EX_fe3_e; FE3t4; TRANS-RXNBWI-115528.ce; iron (III) transport; iron (III) transport via diffusion): Fe+3 [inside] = Fe+3 [outside]
- VMH FE3MTP1: Fe3+ [cytosol] => Fe3+ [extracellular]
- VMH FE3t4: Fe3+ [extracellular] => Fe3+ [cytosol]
- VMH FE3t4pp: Fe3+ [periplasm] => Fe3+ [cytosol]
- VMH FE3tex: Fe3+ [extracellular] => Fe3+ [periplasm]
